anos1b (ZFIN:ZDB-GENE-000201-13)
Organism: Danio rerio
Type: Gene Ontology causal activity model

Annotated activities:
- anos1b acts causally upstream of or within posterior lateral line neuromast deposition [mutant phenotype: PMID 30122631]